TSEN54 (tRNA splicing endonuclease 54 homolog (S. cerevisiae))
Signalling relations curated in SPIKE. Organism: Homo sapiens.

- Upstream: ATM regulates (effect not stated) TSEN54 by phosphorylation [Matsuoka 2007, PMID 17525332]